CGS 27023A
organism not stated, Comparative Toxicogenomics Database, MeSH C097658

CGS 27023A affects the activity of protein:
- MMP1, MMP13, MMP3, MMP7 (PMID 22017477)
